Candidate Homo sapiens genes, from OCR of the figure and alias matching: F2, FRK, ICA1, MRAS, NKRF, NOA1, INCA1, AN, A2ML1

Caption: A) Heat map of enrichment p-values for significantly-associated pathways through combination analysis of DM genes, DE genes, and DE miRNAs. B) The “melanoma pathway” in KEGG.
Paper: Clinically relevant genes and regulatory pathways associated with NRASQ61 mutations in melanoma through an integrative genomics approach. Wei Jiang, et al. Oncotarget. 2015 Feb;6(4):2496-2508. PMC4385866, F2
Pathway figure: Clinically relevant genes and regulatory pathways associated with NRASQ61 mutations in melanoma through an integrative genomics approach
